SRD5A3: pathway-derived functional interactions
Reactome functional interaction network. Organism: Homo sapiens.

SRD5A3 is acted on by [activation] POMC.